PRKDC: innate immunity interactions
Curated in InnateDB. Organism: Homo sapiens.

Aicda physically associates with PRKDC (physical association). coimmunoprecipitation, epithelial cell, cervical cancer cell line, PMID 15634916
Aicda physically associates with PRKDC (physical association). coimmunoprecipitation, epithelial cell, embryonic kidney cell line, PMID 15634916
Aicda physically associates with PRKDC in the nucleus (physical association). coimmunoprecipitation, epithelial cell, embryonic kidney cell line, PMID 15634916
CDK2 physically associates with PRKDC (physical association). coimmunoprecipitation, embryonic stem cell line, PMID 21319273
EEB physically associates with PRKDC (physical association). anti bait coimmunoprecipitation, epithelial cell, prostate gland, PMID 24457600
KIR2DL4 forms a complex with PRKDC, KRT2, HNRNPA2B1, and KRT1 (complex assembly; KIR2DL4 DNA). tandem affinity purification, epithelial cell, embryonic kidney cell line, PMID 20179272
KIR2DL4 physically associates with PRKDC (physical association; KIR2DL4 DNA). anti bait coimmunoprecipitation, natural killer cell, peripheral blood, PMID 20179272
NFAT5 forms a complex with DHX9, PARP1, EFTUD2, DDX21, HNRNPF, HNRNPM, DDX17, HSPA8, PRKDC, HSP90AB1, SNRNP200, XRCC5, HNRNPK, HNRNPU (complex assembly). anti tag coimmunoprecipitation, epithelial cell, embryonic kidney cell line, PMID 17148781
NFAT5 forms a complex with PRKDC, DHX9, DDX21, XRCC5, HNRNPM, HSPA8, HNRNPK, HNRNPF, and HSP90AB1 (complex assembly). anti tag coimmunoprecipitation, epithelial cell, embryonic kidney cell line, PMID 17148781